microRNA: hsa-miR-3929
Species: Homo sapiens
Database: miRTarBase
Content: experimentally tested microRNA to target interactions; genes are those of the organism named

Weak evidence from CLASH, PMID 23622248 (1):
- MDM2 (MDM2 proto-oncogene)

Weak evidence from HITS-CLIP, PMID 19536157 (6):
- DFFB (DNA fragmentation factor subunit beta)
- FKTN (fukutin)
- IREB2 (iron responsive element binding protein 2)
- TMED9 (transmembrane p24 trafficking protein 9)
- ZDHHC8 (zDHHC palmitoyltransferase 8)
- ZNF555 (zinc finger protein 555)

Weak evidence from HITS-CLIP, PMID 22927820 (2):
- EIF2AK2 (eukaryotic translation initiation factor 2 alpha kinase 2)
- SYT15 (synaptotagmin 15)

Weak evidence from HITS-CLIP, PMID 23313552 (111):
AP1S3, MICA, MRNIP, ACBD7, PER2, SINHCAF, MAPKAPK5, NOTO, GXYLT2, ZNF99, TERF2, ALG10B, ZNF566, TPM3, MXRA7, MYH9, NDUFS5, TES, PLA2G4A, SCNM1, GOLGA3, WSB1, AGBL5, SEPHS1, TXNDC16,
GLUL, ZBTB8B, SLC36A2, OTUD7B, TCF23, PARP2, GTPBP10, SOAT1, TMEM216, CLCC1, PSMC4, BTD, PRICKLE4, EIF2S3, TMCO1, MRPS30, MRI1, RPF2, CACNG8, SLC35D2, CENPM, PACS2, SIRAL2, AKAP6, MICOS10,
SLC27A1, APAF1, C5AR2, SPINDOC, SCARF1, PDP2, RNASEH2B, AKNA, RAB4A, ZMYM1, ZNF417, KIAA1328, PLEKHG2, MSL2, UMPS, HJURP, ACOT2, QDPR, ERN1, MOB3A, CAMLG, CD300LG, NEK9, APOL6, DHODH,
RAB13, LLGL1, ANKRD40, STEEP1, PTBP2, GSTCD, C6orf141, CDC73, PARD6B, GABPB1, CD209, RGS9BP, SLC60A1, SIKE1, ZNF33A, DARS2, DTD2, DNAJC28, BPNT1, SRD5A1, IKBKG, C1orf174, CYCS, SLX4IP, DNAJC10,
FBXO45, ZNF589, EVI5, SPAST, PAK1IP1, GEMIN4, TSPYL1, C3, ZSWIM1, ZNF695, CPE

Weak evidence from HITS-CLIP, PMID 23706177 (26):
ABHD15, AGXT2, ARL8B, BRI3BP, CASP8, EIF4A3, EVC, EXOSC2, ITGA3, MAPK1IP1L, PAQR7, PGPEP1, PHACTR4, PRIM2, PRXL2C, RFC2, SAR1A, SLC11A2, SLC15A1, SLC19A3, SLC38A7, SNRPD1, STAT2, ZNF584, ZNF638,
ZNF738

Weak evidence from HITS-CLIP, PMID 23824327 (140):
- APTX (aprataxin)
- DCTN6 (dynactin subunit 6)
- SNX27 (sorting nexin 27)
- SHOX (SHOX homeobox)
- SLC16A4 (solute carrier family 16 member 4)
- NUP85 (nucleoporin 85)
- UGGT1 (UDP-glucose glycoprotein glucosyltransferase 1)
- LRRC47 (leucine rich repeat containing 47)
- FOSL2 (FOS like 2, AP-1 transcription factor subunit)
- ZNF124 (zinc finger protein 124)
- ZNF639 (zinc finger protein 639)
- RPP38-DT (RPP38 divergent transcript)
- STX7 (syntaxin 7)
- TMEM59 (transmembrane protein 59)
- PTRH2 (peptidyl-tRNA hydrolase 2)
- FUT2 (fucosyltransferase 2 (H blood group))
- SLC30A6 (solute carrier family 30 member 6)
- POLR3K (RNA polymerase III subunit K)
- MGAM (maltase-glucoamylase)
- CDKAL1 (CDKAL1 threonylcarbamoyladenosine tRNA methylthiotransferase)
- CRCP (CGRP receptor component)
- MAK (male germ cell associated kinase)
- TRIM65 (tripartite motif containing 65)
- ENAH (ENAH actin regulator)
- PGAM5 (PGAM family member 5, mitochondrial serine/threonine protein phosphatase)
- PDPN (podoplanin)
- TMTC1 (transmembrane O-mannosyltransferase targeting cadherins 1)
- NFYA (nuclear transcription factor Y subunit alpha)
- TMEM185B (transmembrane protein 185B)
- ARSA (arylsulfatase A)
- ZNF701 (zinc finger protein 701)
- ZNF891 (zinc finger protein 891)
- MANSC1 (MANSC domain containing 1)
- YES1 (YES proto-oncogene 1, Src family tyrosine kinase)
- ZNF581 (zinc finger protein 581)
- YIPF4 (Yip1 domain family member 4)
- DNAH9 (dynein axonemal heavy chain 9)
- MRPL49 (mitochondrial ribosomal protein L49)
- MIDEAS (mitotic deacetylase associated SANT domain protein)
- IGF1 (insulin like growth factor 1)
- AQP6 (aquaporin 6)
- NTPCR (nucleoside-triphosphatase, cancer-related)
- PURB (purine rich element binding protein B)
- ZNF681 (zinc finger protein 681)
- SSBP2 (single stranded DNA binding protein 2)
- PCDHA6 (protocadherin alpha 6)
- GRSF1 (G-rich RNA sequence binding factor 1)
- WIZ (WIZ zinc finger)
- OLFML2A (olfactomedin like 2A)
- HUS1 (HUS1 checkpoint clamp component)
- ANGPT4 (angiopoietin 4)
- HOOK3 (hook microtubule tethering protein 3)
- CCL22 (C-C motif chemokine ligand 22)
- FBXW8 (F-box and WD repeat domain containing 8)
- ZNF141 (zinc finger protein 141)
- RAB36 (RAB36, member RAS oncogene family)
- UTP15 (UTP15 small subunit processome component)
- BAZ2A (bromodomain adjacent to zinc finger domain 2A)
- ZNF669 (zinc finger protein 669)
- RRM2 (ribonucleotide reductase regulatory subunit M2)
- TRUB2 (TruB pseudouridine synthase family member 2)
- KLHL23 (kelch like family member 23)
- CASP16P (caspase 16, pseudogene)
- LY6G5B (lymphocyte antigen 6 family member G5B)
- EXOSC6 (exosome component 6)
- LIPC (lipase C, hepatic type)
- POLR1G (RNA polymerase I subunit G)
- MUC20 (mucin 20, cell surface associated)
- GPR75 (G protein-coupled receptor 75)
- NDRG3 (NDRG family member 3)
- PRECSIT (p53 regulated carcinoma associated Stat3 activating long intergenic non-protein coding transcript)
- ZNF500 (zinc finger protein 500)
- ABHD17B (abhydrolase domain containing 17B, depalmitoylase)
- ZNF585B (zinc finger protein 585B)
- TBC1D19 (TBC1 domain family member 19)
- OGFRL1 (opioid growth factor receptor like 1)
- CENPN (centromere protein N)
- NLRC3 (NLR family CARD domain containing 3)
- HSPA2 (heat shock protein family A (Hsp70) member 2)
- PLEKHA1 (pleckstrin homology domain containing A1)
- ZNF556 (zinc finger protein 556)
- ZNF770 (zinc finger protein 770)
- PPM1D (protein phosphatase, Mg2+/Mn2+ dependent 1D)
- IRGQ (immunity related GTPase Q)
- TNFSF15 (TNF superfamily member 15)
- CCDC77 (coiled-coil domain containing 77)
- ZNF749 (zinc finger protein 749)
- MRPS16 (mitochondrial ribosomal protein S16)
- NRXN3 (neurexin 3)
- THAP1 (THAP domain containing 1)
- ANP32E (acidic nuclear phosphoprotein 32 family member E)
- CARD6 (caspase recruitment domain family member 6)
- RABAC1 (Rab acceptor 1)
- SYNJ2BP (synaptojanin 2 binding protein)
- LINC00598 (long independently transcribed non-coding RNA 598)
- NR2F6 (nuclear receptor subfamily 2 group F member 6)
- RPH3AL (rabphilin 3A like (without C2 domains))
- TNPO3 (transportin 3)
- BROX (BRO1 domain and CAAX motif containing)
- PDE12 (phosphodiesterase 12)
- CEP57L1 (centrosomal protein 57 like 1)
- PPEF2 (protein phosphatase with EF-hand domain 2)
- TIAL1 (TIA1 cytotoxic granule associated RNA binding protein like 1)
- MPPE1 (metallophosphoesterase 1)
- CHORDC1 (cysteine and histidine rich domain containing 1)
- ARSK (arylsulfatase family member K)
- FBXW2 (F-box and WD repeat domain containing 2)
- NPR1 (natriuretic peptide receptor 1)
- TRPM7 (transient receptor potential cation channel subfamily M member 7)
- ZNF583 (zinc finger protein 583)
- ENTPD5 (ectonucleoside triphosphate diphosphohydrolase 5)
- TVP23C (trans-golgi network vesicle protein 23 homolog C)
- KLHL21 (kelch like family member 21)
- PATJ (PATJ crumbs cell polarity complex component)
- ABCF1 (ATP binding cassette subfamily F member 1)
- ZNF766 (zinc finger protein 766)
- CBFA2T2 (CBFA2/RUNX1 partner transcriptional co-repressor 2)
- SLC29A4 (solute carrier family 29 member 4)
- ZNF665 (zinc finger protein 665)
- SLC10A6 (solute carrier family 10 member 6)
- CLPB (ClpB family mitochondrial disaggregase)
- BLOC1S3 (biogenesis of lysosomal organelles complex 1 subunit 3)
- UQCRQ (ubiquinol-cytochrome c reductase complex III subunit VII)
- TRAPPC2 (trafficking protein particle complex subunit 2)
- IPCEF1 (interaction protein for cytohesin exchange factors 1)
- ULBP3 (UL16 binding protein 3)
- NMUR1 (neuromedin U receptor 1)
- SMAD9 (SMAD family member 9)
- TASOR (transcription activation suppressor)
- ZNF623 (zinc finger protein 623)
- MBL2 (mannose binding lectin 2)
- MED17 (mediator complex subunit 17)
- CRKL (CRK like proto-oncogene, adaptor protein)
- CDK19 (cyclin dependent kinase 19)
- TRAF1 (TNF receptor associated factor 1)
- CHMP1B (charged multivesicular body protein 1B)
- ZNF43 (zinc finger protein 43)
- PLCE1 (phospholipase C epsilon 1)
- SHOC2 (SHOC2 leucine rich repeat scaffold protein)
- ZNF783 (zinc finger protein 783)

Weak evidence from HITS-CLIP, PMID 27418678 (9):
CASTOR2 DCD LPP MARVELD2 MATN3 NRIP3 SHISA2 SLC25A53 STX4

Weak evidence from PAR-CLIP, PMID 20371350 (8):
- PCGF3 (polycomb group ring finger 3)
- EMILIN2 (elastin microfibril interfacer 2)
- DFFA (DNA fragmentation factor subunit alpha)
- LIN7C (lin-7 cell polarity scaffold C)
- COX6B1 (cytochrome c oxidase subunit 6B1)
- PARK7 (Parkinsonism associated deglycase)
- EXOC8 (exocyst complex component 8)
- PMPCA (peptidase, mitochondrial processing subunit alpha)

Weak evidence from PAR-CLIP, PMID 21572407 (10):
- ATP11C (ATPase phospholipid transporting 11C (ATP11C blood group))
- GDE1 (glycerophosphodiester phosphodiesterase 1)
- GLCE (glucuronic acid epimerase)
- HEYL (hes related family bHLH transcription factor with YRPW motif like)
- HOXB3 (homeobox B3)
- MCF2L2 (MCF.2 cell line derived transforming sequence-like 2)
- MRE11 (MRE11 double strand break repair nuclease)
- PPM1L (protein phosphatase, Mg2+/Mn2+ dependent 1L)
- SLC2A5 (solute carrier family 2 member 5)
- SLFN12L (schlafen family member 12 like)

Weak evidence from PAR-CLIP, PMID 22012620 (5):
CD1D, ILDR1, PEX13, PLEKHB2, TRIM56

Weak evidence from PAR-CLIP, PMID 22100165 (4):
CKS1B, KIF6, TSPAN15, ZNF439

Weak evidence from PAR-CLIP, PMID 22291592 (15):
- ALDOA (aldolase, fructose-bisphosphate A)
- CLOCK (clock circadian regulator)
- GINS2 (GINS complex subunit 2)
- HEMK2 (HemK methyltransferase 2, ETF1 glutamine and histone H4 lysine)
- PADI1 (peptidyl arginine deiminase 1)
- PARVB (parvin beta)
- PAX6 (paired box 6)
- PPY (pancreatic polypeptide)
- SLC39A9 (solute carrier family 39 member 9)
- SLC7A5P2 (solute carrier family 7 member 5 pseudogene 2)
- TXNRD2 (thioredoxin reductase 2)
- UNC5C (unc-5 netrin receptor C)
- VAMP1 (vesicle associated membrane protein 1)
- ZBED3 (zinc finger BED-type containing 3)
- ZSCAN16 (zinc finger and SCAN domain containing 16)

Weak evidence from PAR-CLIP, PMID 23446348 (36):
RPP14, RSRC1, IKZF3, SLC35F1, SLPI, HACD2, IRAK4, KLLN, PPP1R15B, TMEM145, SLC25A45, SHISA9, HASPIN, UBXN2A, WEE1, CSTF1, C1orf210, LHPP, BTBD19, TSLIG1, ARHGAP11A, ATP13A4, AGAP9, PEX26, ZNF587,
ZNF805, AK4, ZNF641, DNA2, CERS2, TXNIP, EFCAB11, TRMO, PRIM1, VPS26C, NAA50

Weak evidence from PAR-CLIP, PMID 23592263 (23):
- BCL9L (BCL9 like)
- CDCP1 (CUB domain containing protein 1)
- CLCN7 (Cl-/H+ antiporter 7)
- CRISPLD2 (cysteine rich secretory protein LCCL domain containing 2)
- GON7 (GON7 subunit of KEOPS complex)
- HSP90B1 (heat shock protein 90 beta family member 1)
- LIX1L (limb and CNS expressed 1 like)
- LRP10 (LDL receptor related protein 10)
- MEMO1 (mediator of cell motility 1)
- MRPL12 (mitochondrial ribosomal protein L12)
- MTMR10 (myotubularin related protein 10)
- NXN (nucleoredoxin)
- PLD5 (phospholipase D family member 5)
- PSD4 (pleckstrin and Sec7 domain containing 4)
- RFT1 (RFT1 glycolipid translocator homolog)
- SLC35E3 (solute carrier family 35 member E3)
- STK17B (serine/threonine kinase 17b)
- SUMF2 (sulfatase modifying factor 2)
- TBXA2R (thromboxane A2 receptor)
- TLE3 (TLE family member 3, transcriptional corepressor)
- TMBIM6 (transmembrane BAX inhibitor motif containing 6)
- URM1 (ubiquitin related modifier 1)
- ZNF619 (zinc finger protein 619)

Weak evidence from PAR-CLIP, PMID 24398324 (1):
KRT8

Weak evidence from PAR-CLIP, PMID 26701625 (24):
- WDTC1 (WD and tetratricopeptide repeats 1)
- CDKN1A (cyclin dependent kinase inhibitor 1A)
- DR1 (down-regulator of transcription 1)
- PIGW (phosphatidylinositol glycan anchor biosynthesis class W)
- CCDC9B (coiled-coil domain containing 9B)
- AMBRA1 (autophagy and beclin 1 regulator 1)
- CLEC17A (C-type lectin domain containing 17A)
- CLDN7 (claudin 7)
- KIAA0513 (KIAA0513)
- LNX2 (ligand of numb-protein X 2)
- SLC7A5 (solute carrier family 7 member 5)
- EPN2 (epsin 2)
- H2AC11 (H2A clustered histone 11)
- SRF (serum response factor)
- PLCD3 (phospholipase C delta 3)
- BBS5 (Bardet-Biedl syndrome 5)
- S100A16 (S100 calcium binding protein A16)
- EIF1AD (eukaryotic translation initiation factor 1A domain containing)
- ZNF787 (zinc finger protein 787)
- MROH1 (maestro heat like repeat family member 1)
- MEF2D (myocyte enhancer factor 2D)
- UNC93B1 (unc-93B1 regulator of TLR signaling)
- SCAMP2 (secretory carrier membrane protein 2)
- NACC1 (nucleus accumbens associated 1)

Weak evidence from PAR-CLIP, PMID 27292025 (77):
- ABCB7 (ATP binding cassette subfamily B member 7)
- AMD1 (adenosylmethionine decarboxylase 1)
- ARMH3 (armadillo like helical domain containing 3)
- ATM (ATM serine/threonine kinase)
- BCKDK (branched chain keto acid dehydrogenase kinase)
- BRIP1 (BRCA1 interacting DNA helicase 1)
- BTLA (B and T lymphocyte associated)
- CBY3 (chibby family member 3)
- CDC14B (cell division cycle 14B)
- CGNL1 (cingulin like 1)
- CPM (carboxypeptidase M)
- DTWD2 (DTW motif tRNA-uridine aminocarboxypropyltransferase 2)
- DYNC1LI2 (dynein cytoplasmic 1 light intermediate chain 2)
- F2 (coagulation factor II, thrombin)
- FDXACB1 (ferredoxin-fold anticodon binding domain containing 1)
- GNAI3 (G protein subunit alpha i3)
- GNE (glucosamine (UDP-N-acetyl)-2-epimerase/N-acetylmannosamine kinase)
- GPR63 (G protein-coupled receptor 63)
- GTF3C6 (general transcription factor IIIC subunit 6)
- HAUS3 (HAUS augmin like complex subunit 3)
- HOMEZ (homeobox and leucine zipper encoding)
- IRAK2 (interleukin 1 receptor associated kinase 2)
- KIF3A (kinesin family member 3A)
- KNL1 (kinetochore scaffold 1)
- KRTAP9-6 (keratin associated protein 9-6)
- LPXN (leupaxin)
- MED7 (mediator complex subunit 7)
- MISO1 (mitochondrial inner membrane subdomain organizer 1)
- MMS22L (MMS22 like, DNA repair protein)
- MSMO1 (methylsterol monooxygenase 1)
- MTPAP (mitochondrial poly(A) polymerase)
- NPFFR1 (neuropeptide FF receptor 1)
- NT5DC3 (5'-nucleotidase domain containing 3)
- NUP205 (nucleoporin 205)
- POFUT2 (protein O-fucosyltransferase 2)
- POLR1A (RNA polymerase I subunit A)
- PPFIBP1 (PPFIB scaffold protein 1)
- PPP1R15A (protein phosphatase 1 regulatory subunit 15A)
- PTGR2 (prostaglandin reductase 2)
- PTK6 (protein tyrosine kinase 6)
- RASA4 (RAS p21 protein activator 4)
- RASSF9 (Ras association domain family member 9)
- RFLNB (refilin B)
- RIF1 (replication timing regulatory factor 1)
- RNF125 (ring finger protein 125)
- RTL8C (retrotransposon Gag like 8C)
- SACK1F (scaffolding CK1 anchoring protein F)
- SERTAD1 (SERTA domain containing 1)
- SETD9 (SET domain containing 9)
- SGSM2 (small G protein signaling modulator 2)
- SH3RF2 (SH3 domain containing ring finger 2)
- SHMT1 (serine hydroxymethyltransferase 1)
- SLC41A2 (solute carrier family 41 member 2)
- SP140L (SP140 like nuclear body protein)
- SRRD (SRR1 domain containing)
- SRSF7 (serine and arginine rich splicing factor 7)
- STEAP2 (STEAP2 metalloreductase)
- STYX (serine/threonine/tyrosine interacting protein)
- TBC1D24 (TBC1 domain family member 24)
- TBCCD1 (TBCC domain containing 1)
- TMED10 (transmembrane p24 trafficking protein 10)
- TMEM170A (transmembrane protein 170A)
- TMPRSS4 (transmembrane serine protease 4)
- TNFRSF10B (TNF receptor superfamily member 10b)
- TRMT2B (tRNA methyltransferase 2B)
- TTL (tubulin tyrosine ligase)
- TYRO3 (TYRO3 protein tyrosine kinase)
- VCAM1 (vascular cell adhesion molecule 1)
- WFDC8 (WAP four-disulfide core domain 8)
- WT1 (WT1 transcription factor)
- ZNF101 (zinc finger protein 101)
- ZNF207 (zinc finger protein 207)
- ZNF329 (zinc finger protein 329)
- ZNF674 (zinc finger protein 674)
- ZNF699 (zinc finger protein 699)
- ZNF790 (zinc finger protein 790)
- ZSCAN22 (zinc finger and SCAN domain containing 22)
